# Fzd4
Organism: Rattus norvegicus
Protein name: Frizzled-4

Ligands in cell-cell communication lists:
- Fstl1 (Follistatin-related protein 1): listed by ConnectomeDB2025; inferred from the human pair; PMID 35525270
- Myoc (Myocilin): listed by ConnectomeDB2025; inferred from the human pair; PMID 19188438
- Ndp: listed by ConnectomeDB2025; inferred from the human pair; PMID 15035989, 24186977
- Tsku (Tsukushi): listed by ConnectomeDB2025; inferred from the human pair; PMID 21856951
- Wnt1: listed by ConnectomeDB2025; inferred from the human pair; PMID 28733458
- Wnt10b: listed by ConnectomeDB2025; inferred from the human pair; PMID 27458145
- Wnt2: listed by ConnectomeDB2025; PMID 18302287
- Wnt2b: listed by ConnectomeDB2025; inferred from the human pair; PMID 21856951, 31359032
- Wnt3: listed by ConnectomeDB2025; inferred from the human pair; PMID 28733458
- Wnt3a: listed by ConnectomeDB2025; inferred from the human pair; PMID 25605717, 27458145, 28733458, 30304675
- Wnt4 (Protein Wnt-4): listed by ConnectomeDB2025; inferred from the human pair; PMID 25605717
- Wnt5a (Protein Wnt-5a): listed by ConnectomeDB2025; inferred from the human pair; PMID 10990458, 25605717, 27458145, 28546512
- Wnt5b: listed by ConnectomeDB2025; inferred from the human pair; PMID 25605717
- Wnt6: listed by ConnectomeDB2025; inferred from the human pair; PMID 31618077
- Wnt7a: listed by ConnectomeDB2025; inferred from the human pair; PMID 27458145, 30304675
- Wnt7b: listed by ConnectomeDB2025; inferred from the human pair; PMID 28733458
- Wnt8a: listed by ConnectomeDB2025; inferred from the human pair; PMID 28733458
- Wnt8b: listed by ConnectomeDB2025; inferred from the human pair; PMID 28733458
- Wnt9a: listed by ConnectomeDB2025; inferred from the human pair; PMID 28733458
- Wnt9b: listed by ConnectomeDB2025; inferred from the human pair; PMID 28733458